# Iproniazid phosphate
KEGG drug D08085
Also called: Marsilid (TN)

## Properties
- Formula: C9H13N3O. H3PO4
- Exact mass: 277.0828
- Mol weight: 277.21

## Efficacy
- Antidepressant, Monoamine oxidase (MAO) inhibitor

## Targets
- MAO

## Pathways of the targets
- Glycine, serine and threonine metabolism (hsa00260)
- Arginine and proline metabolism (hsa00330)
- Histidine metabolism (hsa00340)
- Tyrosine metabolism (hsa00350)
- Phenylalanine metabolism (hsa00360)
- Tryptophan metabolism (hsa00380)
- Drug metabolism - cytochrome P450 (hsa00982)
- Serotonergic synapse (hsa04726)
- Dopaminergic synapse (hsa04728)

## Class
- Neuropsychiatric agent
- DG01568  MAO inhibitor
- DG01519  Non-selective monoamine oxidase inhibitor

## Classification
- Anatomical Therapeutic Chemical (ATC) classification > N NERVOUS SYSTEM > N06 PSYCHOANALEPTICS > N06A ANTIDEPRESSANTS > N06AF Monoamine oxidase inhibitors, non-selective > N06AF05 Iproniazide
- Drug groups > Neuropsychiatric agent > DG01568  MAO inhibitor > DG01519  Non-selective monoamine oxidase inhibitor > DG00950  Iproniazide
- Target-based classification of drugs > Enzymes > Oxidoreductases (EC1) > Amine oxidases > MAO

## Comment
- ATC code: N06AF05
- Chemical structure group: DG00950

## Cross-references
- CAS: 305-33-9
- PubChem: 96024775
- LigandBox: D08085
- J-GLOBAL: J237.218E
